MNXR164941: reaction in the MetaNetX namespace

Reaction: 2 formaldehyde + 2 CO2 + Protein-L-arginine + 2 succinate = 2 2-oxoglutarate + N(omega),N'(omega)-dimethyl-L-argininyl residue + 2 O2
Not balanced or not checked.
EC numbers: 1.14.11.M17

The same reaction in each source database:
- MetaCyc RXN-20595: a [protein]-Nomega,N'omega-dimethyl-L-arginine + 2 dioxygen + 2 2-oxoglutarate => a [protein]-L-arginine + 2 succinate + 2 CO2 + 2 formaldehyde
